Curated chemical-gene interactions, Comparative Toxicogenomics Database
Organism: Cricetinae

Effects on cell and tissue processes:
- the compound inhibits the reaction [4-(N-methyl-N-nitrosamino)-1-(3-pyridyl)-1-butanone results in increased cell population proliferation], in Lung, Neuroendocrine Cells, Cells, Cultured (PMID 17459420)

Compound: Isoproterenol (MeSH D007545)
